Nitrogen metabolism

ModelSEED model template for archaea, version 6. Each reaction is followed by the functional roles that bring it into a model.

NAD + 2 L-Glutamate <=> NADH + 2-Oxoglutarate + L-Glutamine + H+ (rxn00069; conditional)
NADP + 2 L-Glutamate <=> NADPH + 2-Oxoglutarate + L-Glutamine + H+ (rxn00085; conditional)
  requires: Glutamate synthase [NADPH] small chain (EC 1.4.1.13) AND Glutamate synthase [NADPH] large chain (EC 1.4.1.13)
H2O + NAD + L-Glutamate <=> NADH + NH3 + 2-Oxoglutarate + H+ (rxn00182; conditional)
  requires: NAD-specific glutamate dehydrogenase (EC 1.4.1.2), large form OR NAD-specific glutamate dehydrogenase (EC 1.4.1.2) OR NAD-specific glutamate dehydrogenase (EC 1.4.1.2), eukaryotic type
H2O + NADP + L-Glutamate <=> NADPH + NH3 + 2-Oxoglutarate + H+ (rxn00184; conditional)
  requires: NADP-specific glutamate dehydrogenase (EC 1.4.1.4) OR Glutamate synthase [NADPH] small chain (EC 1.4.1.13) OR Glutamate synthase [NADPH] large chain (EC 1.4.1.13)
H+ + H2CO3 <=> H2O + CO2 (rxn00102; conditional)
  requires: Carbonic anhydrase (EC 4.2.1.1) OR (Carbonic anhydrase, alpha class (EC 4.2.1.1) AND Carbonic anhydrase, beta class (EC 4.2.1.1))
H2O + NAD + NH3 <=> NADH + 2 H+ + Hydroxylamine (rxn00109; conditional)
  requires: Hydroxylamine reductase (EC 1.7.-.-) OR hydroxylamine reductase (EC 1.7.99.1)
H2O + 2 ATP + CO2 + NH3 => 2 ADP + Phosphate + 3 H+ + Carbamoylphosphate (rxn00113; conditional)
  requires: CTP synthase (EC 6.3.4.2)
ATP + Carbamate => ADP + Carbamoylphosphate (rxn01016; conditional)
H2O + Cytochrome c3+ + NO <=> 2 H+ + Nitrite + Cytochrome c2+ (rxn00567; conditional)
3 NADH + 5 H+ + Nitrite => 2 H2O + 3 NAD + NH3 (rxn00568; conditional)
  requires: Nitrite reductase probable electron transfer 4Fe-S subunit (EC 1.7.1.4) AND Nitrite reductase [NAD(P)H] small subunit (EC 1.7.1.4) AND Nitrite reductase probable [NAD(P)H] subunit (EC 1.7.1.4) AND Nitrite reductase [NAD(P)H] large subunit (EC 1.7.1.4)
NADH [cytosol] + H+ [cytosol] + 2 NO [extracellular] => H2O [cytosol] + NAD [cytosol] + Nitrous oxide [extracellular] (rxn01806; conditional)
  requires: Nitric-oxide reductase (EC 1.7.99.7), quinol-dependent OR Anaerobic nitric oxide reductase flavorubredoxin OR (Nitric-oxide reductase subunit C (EC 1.7.99.7) AND Nitric-oxide reductase subunit B (EC 1.7.99.7))
H+ + H2CO3 + Cyanate <=> CO2 + Carbamate (rxn02529; conditional)
  requires: Cyanate hydratase (EC 4.2.1.104)
2 H+ + Carbamate => CO2 + NH3 (rxn05064; spontaneous)
  requires: Cyanate hydratase (EC 4.2.1.104)
2 H2O + NH3 + 6 Cytochrome c3+ <=> 8 H+ + Nitrite + 6 Cytochrome c2+ (rxn03978; conditional)
3 NADPH + 5 H+ + Nitrite => 2 H2O + 3 NADP + NH3 (rxn00569; conditional)
  requires: Nitrite reductase probable electron transfer 4Fe-S subunit (EC 1.7.1.4) AND Nitrite reductase [NAD(P)H] small subunit (EC 1.7.1.4) AND Nitrite reductase probable [NAD(P)H] subunit (EC 1.7.1.4) AND Nitrite reductase [NAD(P)H] large subunit (EC 1.7.1.4)
H2O + NO + Oxidized azurin <=> 2 H+ + Nitrite + Reduced azurin (rxn05890; conditional)
  requires: Copper-containing nitrite reductase (EC 1.7.2.1)
H2O + Nitrite + 2 Oxidizedferredoxin <=> 2 H+ + Nitrate + 2 Reducedferredoxin (rxn05894; conditional)
  requires: ferredoxin-nitrate reductase OR ferredoxin---nitrate reductase (EC 1.7.7.2)
H2O + NAD + Nitrite <=> NADH + H+ + Nitrate (rxn00571; conditional)
H2O + NADP + Nitrite <=> NADPH + H+ + Nitrate (rxn00572; conditional)
8 H+ + Nitrite + 6 Reducedferredoxin => 2 H2O + NH3 + 6 Oxidizedferredoxin (rxn05893; conditional)
  requires: Ferredoxin--nitrite reductase (EC 1.7.7.1)
16 H2O + 16 ATP + N2 + 8 Reducedferredoxin => 16 ADP + 16 Phosphate + 2 NH3 + 6 H+ + 8 Oxidizedferredoxin + H2 (rxn06874; conditional)
  requires: Nitrogenase (iron-iron) beta chain (EC 1.18.6.1) AND Nitrogenase (iron-iron) delta chain (EC 1.18.6.1) AND Nitrogenase (iron-iron) reductase and maturation protein AnfH AND Nitrogenase (molybdenum-iron) beta chain (EC 1.18.6.1) AND Nitrogenase (molybdenum-iron) alpha chain (EC 1.18.6.1) AND Nitrogenase (molybdenum-iron) reductase and maturation protein NifH AND Nitrogenase (iron-iron) alpha chain (EC 1.18.6.1)